Complex: CHDH-SQSTM1-MAP1LC3 complex
Species: Homo sapiens
Database: CORUM
Functions: type 2 mitophagy
Cell line: HeLa cells
Purification: coimmunoprecipitation
Reference: PMID 25483962

Subunits (3):
- CHDH (choline dehydrogenase): Choline dehydrogenase, mitochondrial
- MAP1LC3A (microtubule associated protein 1 light chain 3 alpha): Microtubule-associated proteins 1A/1B light chain 3A
- SQSTM1 (sequestosome 1): Sequestosome-1
